Data on one enzyme class from the literature (BRENDA)

Natural substrates and products:
- ELS is active in vitro and in vivo with three different prenyl diphosphate substrates forming the marrubiin precursor 9,13-epoxy-labd-14-ene, manoyl oxide, i.e. reaction of EC 4.2.3.190, and miltiradiene, reaction of EC 4.2.3.131; Marrubium vulgare [Zerbe 2014]
- peregrinol diphosphate -> (13epsilon)-9,13-epoxylabda-14-ene + diphosphate; Marrubium vulgare [Zerbe 2014]

Function:
- physiological function (in vitro, in combination with the copalyl diphosphate-producing CPS3, ELS forms miltiradiene. When coupled with TPS2, ELS converts (13E)-8alpha-hydroxylabd-13-en-15-yl diphosphate into manoyl oxide. The coupled reaction of CPS1 and ELS leads to 80% (13epsilon)-9,13-epoxylabda-14-ene); Marrubium vulgare [Zerbe 2014]

Source tissue:
- flower (transcript level is 4fold higher in leaf compared with flower); Marrubium vulgare [Zerbe 2014]
- leaf (transcript level is 4fold higher in leaf compared with flower); Marrubium vulgare [Zerbe 2014]

Crystal structure:
- ELS belongs to a subgroup of the diTPS TPSe/f clade with unusual betaalpha-domain architecture; Marrubium vulgare [Zerbe 2014]

Cloning:
- expression in Escherichia coli; Marrubium vulgare [Zerbe 2014]

Enzyme: EC 4.2.3.189: 9,13-epoxylabda-14-ene synthase.
Protein:
- ELS (A0A075FBG7); Marrubium vulgare [Zerbe 2014]
Names used:
- ELS; Marrubium vulgare [Zerbe 2014]

References:
[Zerbe 2014] Zerbe, P.; Chiang, A.; Dullat, H.; ONeil-Johnson, M.; Starks, C.; Hamberger, B.; Bohlmann, J. Diterpene synthases of the biosynthetic system of medicinally active diterpenoids in Marrubium vulgare (2014), Plant J., 79, 914-927 .